Urea degradation in Ectopseudomonas mendocina (strain ymp) (Pseudomonas mendocina)

Class: Nitrogen metabolism

Sub-pathway: CO(2) and NH(3) from urea (urease route)
Step 1 of 1: Urease subunit gamma, gene ureA (Pmen_0695), UniProt A4XQ47, EC 3.5.1.5
  urea + 2 H2O + H(+) = hydrogencarbonate + 2 NH4(+) [RHEA:20557]
  Location: Cytoplasm
  Evidence for the pathway: by sequence model
Step 1 of 1: Urease subunit beta, gene ureB (Pmen_0693), UniProt A4XQ45, EC 3.5.1.5
  urea + 2 H2O + H(+) = hydrogencarbonate + 2 NH4(+) [RHEA:20557]
  Location: Cytoplasm
  Evidence for the pathway: by sequence model
